MNXR153460: reaction in the MetaNetX namespace

Reaction: 9 PMF (MNXM01) [side 1] + 5 Methanophenazine (oxidized) (MNXM5819) [side 1] + 5 Coenzyme ferredoxin 420-2 (reduced) (MNXM89983) [side 1] = 9 PMF (MNXM01) [side 2] + 5 Methanophenazine (reduced) (MNXM5820) [side 1] + 5 Coenzyme ferredoxin 420-2 (oxidized) (MNXM735034) [side 1]
Not balanced or not checked. Transport between compartments.

The same reaction in each source database:
- BiGG F4D: 1.8 H+ [extracellular] + Coenzyme ferredoxin 420-2 (oxidized) [cytosol] + Methanophenazine (reduced) [cytosol] = 1.8 H+ [cytosol] + Coenzyme ferredoxin 420-2 (reduced) [cytosol] + Methanophenazine (oxidized) [cytosol]
